Organism: Pseudomonas aeruginosa PAO1
Location: Cytoplasmic
General function: response to oxidative stress
Specific function: peroxidase activity

## Gene Ontology
Function: peroxidase activity
Process: response to oxidative stress

Protein: osmotically inducible protein OsmC (osmC, PA0059)